Curated chemical-gene interactions, Comparative Toxicogenomics Database
Organism: Mus musculus

The compound results in decreased activity of protein:
- P2rx7 (PMID 27466191)

Interactions in context:
- the compound inhibits the reaction [Thioacetamide results in increased expression of ACTA2 mRNA] (PMID 32721574)
- the compound inhibits the reaction [Thioacetamide results in increased expression of ACTA2 protein] (PMID 32721574)
- the compound inhibits the reaction [Thioacetamide results in increased expression of AGER protein] (PMID 32721574)
- the compound inhibits the reaction [Cisplatin results in increased expression of CASP1 protein] (PMID 25308879)
- the compound inhibits the reaction [Thioacetamide results in increased expression of CASP1 mRNA] (PMID 32721574)
- the compound inhibits the reaction [Thioacetamide results in increased expression of CASP1 protein modified form] (PMID 32721574)
- the compound inhibits the reaction [Cisplatin results in increased expression of CASP3 protein] (PMID 25308879)
- the compound inhibits the reaction [Cisplatin results in decreased activity of CAT protein] (PMID 25308879)
- the compound inhibits the reaction [Cisplatin results in increased expression of CCL2 protein] (PMID 25308879)
- the compound inhibits the reaction [Thioacetamide results in increased expression of COL1A1 mRNA] (PMID 32721574)
- the compound inhibits the reaction [Thioacetamide results in increased expression of COL1A1 protein] (PMID 32721574)
- the compound inhibits the reaction [tcdA protein, Clostridium difficile results in increased expression of CXCL1 protein] (PMID 36157120)
- the compound inhibits the reaction [Thioacetamide results in increased expression of CXCL1 mRNA] (PMID 32721574)
- the compound inhibits the reaction [Cisplatin results in increased expression of CXCL15 protein] (PMID 25308879)
- the compound inhibits the reaction [Thioacetamide results in increased expression of CXCL2 mRNA] (PMID 32721574)
- the compound inhibits the reaction [tcdA protein, Clostridium difficile results in increased expression of GFAP protein] (PMID 36157120)
- the compound inhibits the reaction [Thioacetamide results in increased expression of HMGB1 protein] (PMID 32721574)
- the compound inhibits the reaction [Adenosine Triphosphate results in increased secretion of IL18 protein] (PMID 27311643)
- the compound inhibits the reaction [Silicon Dioxide analog results in increased secretion of IL18 protein] (PMID 27311643)
- the compound inhibits the reaction [Adenosine Triphosphate results in increased secretion of IL1B protein] (PMID 27311643)
- the compound inhibits the reaction [Cisplatin results in increased expression of IL1B protein] (PMID 25308879)
- the compound inhibits the reaction [Silicon Dioxide analog promotes the reaction [Lipopolysaccharides results in increased expression of IL1B protein]] (PMID 24685903)
- the compound inhibits the reaction [Silicon Dioxide analog results in increased secretion of IL1B protein] (PMID 27311643)
- the compound inhibits the reaction [tcdA protein, Clostridium difficile results in increased expression of IL1B protein] (PMID 36157120)
- the compound inhibits the reaction [Thioacetamide results in increased expression of and results in increased secretion of IL1B protein] (PMID 32721574)
- the compound inhibits the reaction [tcdA protein, Clostridium difficile results in increased expression of IL6 protein] (PMID 36157120)
- the compound inhibits the reaction [Cisplatin results in increased expression of NLRP3 protein] (PMID 25308879)
- the compound inhibits the reaction [Thioacetamide results in increased expression of NLRP3 protein] (PMID 32721574)
- the compound inhibits the reaction [3'-O-(4-benzoyl)benzoyladenosine 5'-triphosphate results in increased activity of P2RX7 protein] (PMID 27466191)
- the compound inhibits the reaction [Adenosine Triphosphate results in increased activity of P2RX7 protein] (PMID 21638035)
- the compound inhibits the reaction [Thioacetamide results in increased expression of P2RX7 mRNA] (PMID 32721574)
- the compound inhibits the reaction [Thioacetamide results in increased expression of P2RX7 protein] (PMID 32721574)
- the compound inhibits the reaction [Cisplatin results in increased expression of PYCARD protein] (PMID 25308879)
- the compound inhibits the reaction [tcdA protein, Clostridium difficile results in increased expression of S100B protein] (PMID 36157120)
- the compound inhibits the reaction [Thioacetamide results in increased expression of TGFB1 protein] (PMID 32721574)
- the compound inhibits the reaction [tcdA protein, Clostridium difficile results in increased expression of TNF protein] (PMID 36157120)
- the compound inhibits the reaction [Cisplatin results in increased expression of TRP53 protein] (PMID 25308879)

Effects on cell and tissue processes:
- the compound inhibits the reaction [Cisplatin results in increased apoptotic process], in Kidney (PMID 25308879)
- the compound inhibits the reaction [Lipopolysaccharides results in increased ATP biosynthetic process], in Kupffer Cells, Cell Line (PMID 24849676)
- the compound inhibits the reaction [[Adenosine Triphosphate results in increased activity of P2RX7 protein] which results in increased organic cation transport], in Microglia, Cell Line (PMID 23431238)
- the compound inhibits the reaction [Thioacetamide results in increased positive regulation of apoptotic DNA fragmentation], in Liver (PMID 32721574)
- the compound inhibits the reaction [tcdA protein, Clostridium difficile results in increased positive regulation of apoptotic process], in Ileum (PMID 36157120)
- the compound inhibits the reaction [tcdA protein, Clostridium difficile results in increased positive regulation of inflammatory response], in Ileum (PMID 36157120)
- the compound inhibits the reaction [P2RX7 protein results in increased positive regulation of macrophage chemotaxis], in Liver (PMID 32721574)
- the compound inhibits the reaction [Thioacetamide results in increased positive regulation of macrophage chemotaxis], in Liver (PMID 32721574)
- the compound inhibits the reaction [3'-O-(4-benzoyl)benzoyladenosine 5'-triphosphate results in increased positive regulation of monoatomic ion transmembrane transport], in Dentate Gyrus, Neurons (PMID 27466191)
- the compound inhibits the reaction [P2RX7 protein results in increased positive regulation of neutrophil chemotaxis], in Liver (PMID 32721574)
- the compound inhibits the reaction [Thioacetamide results in increased positive regulation of neutrophil chemotaxis], in Liver (PMID 32721574)
- the compound inhibits the reaction [tcdA protein, Clostridium difficile results in increased positive regulation of neutrophil extravasation], in Ileum (PMID 36157120)
- the compound inhibits the reaction [P2RX7 protein results in increased positive regulation of NLRP3 inflammasome complex assembly], in Liver (PMID 32721574)
- the compound inhibits the reaction [Thioacetamide results in increased positive regulation of protein localization to nucleus], in Liver (PMID 32721574)
- the compound inhibits the reaction [[Thioacetamide results in increased positive regulation of protein localization to nucleus] which affects the localization of NFKB2 protein], in Liver (PMID 32721574)
- the compound inhibits the reaction [Silicon Dioxide analog results in increased reactive oxygen species biosynthetic process], in Bone Marrow, Dendritic Cells, Cells, Cultured (PMID 27311643)
- the compound inhibits the reaction [Silicon Dioxide analog results in increased reactive oxygen species metabolic process], in Kupffer Cells, Cell Line (PMID 24685903)
- the compound inhibits the reaction [Cisplatin results in decreased superoxide dismutase activity], in Kidney (PMID 25308879)

Compound: 3-(5-(2,3-dichlorophenyl)-1H-tetrazol-1-yl)methylpyridine (MeSH C523668)
